JAK/STAT signaling pathway can be activated or inhibited by inflammatory cytokines to regulate the inflammation of UC
Ulcerative colitis: molecular insights and intervention therapy. Yuqing Liang, et al. Mol Biomed. 2024 Dec;5(NA). PMC11464740, F3

JAK/STAT signaling pathway can be activated or inhibited by inflammatory cytokines to regulate the inflammation of UC. The JAK family (JAK1, JAK2, JAK3, TYK2) binds non-covalently to cytokine receptors, and STATs, as JAK substrates, interact with the tyrosine phosphorylation signaling pathway. JAKs can interact with multiple STATs, which act as the final effectors of signaling, and these combinations can be activated to regulate transcription. Cytokines, including IL-6, IL-12, IL-23, and IL-27, activate the JAK/STAT signaling pathway via the JAK family, regulating the release of Th and Treg cells, thereby influencing UC inflammation. ‘Adapted from “FullTemplateName”, by BioRender.com (CurrentYear). Retrieved from https://app.biorender.com/biorender-templates’

Text mining of the figure suggests these Homo sapiens genes: JAK2, TYK2, IFNG
